Sulfolipid metabolism in Phaeodactylum tricornutum CCAP 1055/1
Subsystem of iLB1027_lipid, a genome-scale metabolic model of Phaeodactylum tricornutum CCAP 1055/1. It holds 8 reactions and 2 genes.

reaction | equation | compartment | EC | gene rule | PMID
SQDGS_MYRS_PALM_h: Sulfoquinovosyldiacylglycerol synthase(14:0/16:0) | 1,2-Diacyl-sn-glycerol(14:0/16:0) + UDP-6-sulfoquinovose → H+ + Sulfoquinovosyl diacylglycerol(14:0/16:0) + UDP | chloroplast | - | SQD2 [PHATRDRAFT_50356] | -
SQDGS_MYRS_HDE_h: Sulfoquinovosyldiacylglycerol synthase(14:0/16:1(9Z)) | 1,2-Diacyl-sn-glycerol(14:0/16:1(9Z)) + UDP-6-sulfoquinovose → H+ + Sulfoquinovosyl diacylglycerol(14:0/16:1(9Z)) + UDP | chloroplast | - | SQD2 [PHATRDRAFT_50356] | -
SQDGS_HDE_PALM_h: Sulfoquinovosyldiacylglycerol synthase(16:1(9Z)/16:0) | 1,2-Diacyl-sn-glycerol(16:1(9Z)/16:0) + UDP-6-sulfoquinovose → H+ + Sulfoquinovosyl diacylglycerol(16:1(9Z)/16:0) + UDP | chloroplast | - | SQD2 [PHATRDRAFT_50356] | -
SQDGS_HDE_HDE_h: Sulfoquinovosyldiacylglycerol synthase(16:1(9Z)/16:1(9Z)) | 1,2-Diacyl-sn-glycerol (dihexadec-9-enoyl, n-C16:1) + UDP-6-sulfoquinovose → H+ + Sulfoquinovosyldiacylglycerol (n-C16 1) + UDP | chloroplast | - | SQD2 [PHATRDRAFT_50356] | -
SQDGS_EPA_PALM_h: Sulfoquinovosyldiacylglycerol synthase(20:5(5Z,8Z,11Z,14Z,17Z)/16:0) | 1,2-Diacyl-sn-glycerol(20:5(5Z,8Z,11Z,14Z,17Z)/16:0) + UDP-6-sulfoquinovose → H+ + Sulfoquinovosyl diacylglycerol(20:5(5Z,8Z,11Z,14Z,17Z)/16:0) + UDP | chloroplast | - | SQD2 [PHATRDRAFT_50356] | -
SQDGS_EPA_HDE_h: Sulfoquinovosyldiacylglycerol synthase(20:5(5Z,8Z,11Z,14Z,17Z)/16:1(9Z)) | 1,2-Diacyl-sn-glycerol(20:5(5Z,8Z,11Z,14Z,17Z)/16:1(9Z)) + UDP-6-sulfoquinovose → H+ + Sulfoquinovosyl diacylglycerol(20:5(5Z,8Z,11Z,14Z,17Z)/16:1(9Z)) + UDP | chloroplast | - | SQD2 [PHATRDRAFT_50356] | -
SQDGS160: Sulfolipid synthase (16:0/16:0) | 1,2-Diacyl-sn-glycerol (dihexadecanoyl, n-C16:0) + UDP-6-sulfoquinovose → H+ + Sulfoquinovosyldiacylglycerol (n-C16 0) + UDP | chloroplast | - | SQD2 [PHATRDRAFT_50356] | -
SQDGS_HDE_TTC_c: Sulfoquinovosyldiacylglycerol synthase(16:1(9Z)/24:0) | 1,2-Diacyl-sn-glycerol (16:1(9Z)/24:0) + UDP-6-sulfoquinovose → H+ + Sulfoquinovosyl diacylglycerol(16:1(9Z)/24:0) + UDP | cytosol | - | PHATRDRAFT_42467 [Phatr3_EG02454] | -